Decreased Cholesterol, Decreased Testosterone Production by Adult Leydig Cells
Key event 645, AOP-Wiki

Level of organisation: Cellular
Cell type: Leydig cell
Component: process testosterone biosynthetic process (GO:0061370), object testosterone (CHEBI:17347), action decreased

Part of:
- Modulation of Adult Leydig Cell Function Subsequent to Decreased Cholesterol Synthesis or Transport in the Adult Leydig Cell (AOP 69, as key event)